# Flrt3
Organism: Mus musculus
Protein name: Leucine-rich repeat transmembrane protein FLRT3

Ligands in cell-cell communication lists:
- Flrt3 (Leucine-rich repeat transmembrane protein FLRT3): listed by CellChatDB v2, ConnectomeDB2025; FLRT signalling; cell-cell contact; PMID 27091502, 16440004, 25374360
- Slit1 (Slit homolog 1 protein): listed by CellTalkDB, LIANA mouse consensus; PMID 24560577
- Unc5a (Netrin receptor UNC5A): listed by ConnectomeDB2025; PMID 26633812
- Unc5b (Netrin receptor UNC5B): listed by ConnectomeDB2025; PMID 26633812
- Unc5c (Netrin receptor UNC5C): listed by ConnectomeDB2025; PMID 26633812
- Unc5d (Netrin receptor UNC5D): listed by ConnectomeDB2025; PMID 26633812